Bri3 (MGI:MGI:1933174)
Organism: Mus musculus
Type: Gene Ontology causal activity model

Annotated activities:
- Bri3 has identical protein binding [sequence orthology: PMID 15606899]